Hpd (MGI:MGI:96213)
GO-CAM causal activity model. Organism: Mus musculus.

Annotated activities:
- Hpd has 4-hydroxyphenylpyruvate dioxygenase activity [PMID 31537781]
- Hpd acts causally upstream of or within L-tyrosine catabolic process [PMID 31537781]
- PR:000050395 has protein binding; input Peli1; occurs in hepatocyte [PMID 31537781]
- Hpd has protein binding; input Ttc36; occurs in hepatocyte [PMID 31537781]
- Hpd has protein binding; input Stk33; occurs in hepatocyte [PMID 31537781]
Other statements:
- Hpd (located in Golgi apparatus) [GO_REF:0000008]
- Hpd (located in endoplasmic reticulum) [GO_REF:0000008]